A lipid-related gene of Caenorhabditis elegans (LIPID MAPS Proteome Database).

Similarity: Belongs to the nuclear hormone receptor family.
Similarity: Contains nuclear receptor DNA-binding domain.
GO function: sequence-specific DNA binding (IEA); sequence-specific DNA binding transcription factor activity (IEA); steroid hormone receptor activity (IEA); zinc ion binding (IEA)
GO process: multicellular organismal development (IGI); positive regulation of fatty acid metabolic process (IMP); positive regulation of transcription from RNA polymerase II promoter (IMP); transcription, DNA-templated (IEA)
GO component: nucleus (IDA)
Domains: Nuclear hormone receptor, ligand-binding; Nuclear hormone receptor, ligand-binding, core; Zinc finger, NHR/GATA-type; Zinc finger, nuclear hormone receptor-type

Name of this entry: nhr-80, Protein NHR-80 (Caenorhabditis elegans).